Synthesis and Discovery of High Affinity Folate Receptor-Specific Glycinamide Ribonucleotide Formyltransferase Inhibitors With Antitumor Activity
Synthesis and Discovery of High Affinity Folate Receptor-Specific Glycinamide Ribonucleotide Formyltransferase Inhibitors With Antitumor Activity. Yijun Deng, et al. J Med Chem. ;51(16):5052-5063. PMC2748117, F4

The de novo purine nucleotide biosynthetic pathway from phosphoribosyl pyrophosphate (PRPP) to AMP is shown. There are two folate-dependent reactions in which 10-formyl tetrahydrofolate serves as the one carbon donor, GARFTase and AICAR formyltransferase. AICA can be metabolized to AICAR thus circumventing the reaction catalyzed by GARFTase. For the in situ GARFTase assay, incorporation of [14C]glycine into formyl GAR (FGAR) in the presence of azaserine is used as a direct measure of GARFTase activity.
